# hsa-miR-103a-3p

Organism: Homo sapiens
Source: miRTarBase
Content: experimentally tested microRNA to target interactions; genes are those of the organism named

Repressed targets with strong evidence (36):
- ACOX1 (acyl-CoA oxidase 1): Luciferase reporter assay, Western blotting, qRT-PCR (site UGACUUCCUUUUGUAAUGCUGCU); PMID 35606603
- CYP2C8 (cytochrome P450 family 2 subfamily C member 8): qRT-PCR, Western blot (site AACACTTGTATTGGTTGCTGCAT); PMID 22723340
- RAD51 (RAD51 recombinase): Luciferase reporter assay (site UUAAAAACCUUAAG--UGCUGCA, CACAGGCGAAAGAGGAUGCUGCA); PMID 24088786
- TIMP3 (TIMP metallopeptidase inhibitor 3): Luciferase reporter assay (site AGUAUCGGGACAUGUUACGACGA, AGCAGCAUUGUACAGGGCUAUGA); PMID 22783422
- CAV1 (caveolin 1): Luciferase reporter assay, Microarray; Luciferase reporter assay, Microarray, qRT-PCR, Western blot; PMID 21654750, 25407491
- CREB1 (cAMP responsive element binding protein 1): Luciferase reporter assay, qRT-PCR, Western blot (site TGCTGA); PMID 20886090
- MYB (MYB proto-oncogene, transcription factor): Luciferase reporter assay, qRT-PCR, Western blot (site UCUUAGCCUGUAGACAUGCUGCU, UCUUAGCCUGUAGACUACGACGU); Luciferase reporter assay, Western blot (site UCUUAGCCUGUAGACAUGCUGCU, UCUUAGCCUGUAGACAUGAGACU); PMID 25530421, 27888798
- ID2 (inhibitor of DNA binding 2): Immunoblot, Immunohistochemistry, Luciferase reporter assay, Northern blot, qRT-PCR (site AGUAUCGGGACAUGUUACGACGA); PMID 22848373
- MEF2D (myocyte enhancer factor 2D): Luciferase reporter assay, qRT-PCR, Western blot (site GCACGUUGUACACAUAUGCUGCA); PMID 25400071
- SFRP4 (secreted frizzled related protein 4): Luciferase reporter assay, qRT-PCR, Western blot; PMID 25820527
- SNHG1 (small nucleolar RNA host gene 1): Luciferase reporter assay, Western blotting, qRT-PCR, Immunohistochemistry (IHC) (site CAUGGCACCCAGACUUUGCUGCC); PMID 35466471
- PIEZO1 (piezo type mechanosensitive ion channel component 1 (Er blood group)): Luciferase reporter assay, qRT-PCR, Western blot; PMID 27515482
- CCNE1 (cyclin E1): Luciferase reporter assay, qRT-PCR, Western blot (site ATGCTGCT); PMID 20886090
- RUNX2 (RUNX family transcription factor 2): Luciferase reporter assay, qRT-PCR; PMID 25195535
- BNIP3 (BCL2 interacting protein 3): Luciferase reporter assay, qRT-PCR, Western blot; PMID 26000071
- SNCG (synuclein gamma): Luciferase reporter assay, qRT-PCR, Western blot (site CUUCUGACCCCACUUAUGCUGCU); PMID 24040069
- PTEN (phosphatase and tensin homolog): Luciferase reporter assay, Western blot; PMID 24828205
- FBXW7 (F-box and WD repeat domain containing 7): Luciferase reporter assay, Western blotting, qRT-PCR (site UGGCCAAACUUAUUUAUGCUGCU); PMID 35094292
- KLF4 (KLF transcription factor 4): Luciferase reporter assay, Western blot (site AAATAGCCTAAATGATGGTGCT, CCAAAGTTTTCAAACTGCTGCA); Flow, Luciferase reporter assay, qRT-PCR, Western blot (site CCAAAGUUUUCAAACCGUCGUAU, CCAAAGUUUUCAAACUGCUGCAU); Luciferase reporter assay, Western blot, qrt-pcr, rna-seq; PMID 22593189, 28445396, 32061112
- DAPK1 (death associated protein kinase 1): Luciferase reporter assay, Western blot (site ATCCTTCCCTTTGGAGATGCTGAG, ATCCTTCCCTTTGGAGgcatgtAG); PMID 22593189
- GACAT3 (gastric cancer associated transcript 3): Luciferase reporter assay, qRT-PCR; PMID 32462718
- OTUD4 (OTU deubiquitinase 4): Luciferase reporter assay, Western blotting, qRT-PCR (site GCCCTACATGGTGTGAUGCUGCA); PMID 35317262
- CACNA1C (calcium voltage-gated channel subunit alpha1 C): Immunocytochemistry, qRT-PCR, Western blot; PMID 25627864
- HMGA2 (high mobility group AT-hook 2): Luciferase reporter assay, Western blotting, qRT-PCR, Immunohistochemistry (IHC) (site UCUAGUACUUAUUACAUGCUGCU); PMID 35466471
- AXIN2 (axin 2): Sequencing, PAR-CLIP, HITS-CLIP, luciferasereporterassay, westernblotting, qrt-pcr; PMID 31650542
- GPRC5A (G protein-coupled receptor class C group 5 member A): Luciferase reporter assay, qRT-PCR, Western blot (site CUGGACUUGACGGCGGAGCUGCU, AGACUCUGACAGGUGGAGCUGCU); PMID 24984703
- GREM2 (gremlin 2, DAN family BMP antagonist): Luciferase reporter assay, Western blotting, qRT-PCR (site UGAAAGCAAUAUGAUAUGCUGCA); PMID 35619575
- AGO1 (argonaute RISC component 1): Immunohistochemistry, Immunoprecipitaion, Luciferase reporter assay, Northern blot, qRT-PCR, Western blot (site TGCCTTCCCTGTAACGGTAATGCTGCA); PMID 23426184
- MYCN (MYCN proto-oncogene, bHLH transcription factor): Luciferase reporter assay; PMID 27764804
- CDK2 (cyclin dependent kinase 2): Luciferase reporter assay, qRT-PCR, Western blot (site ATGATGCT); PMID 20886090
- OLFM4 (olfactomedin 4): Luciferase reporter assay, qRT-PCR, Western blot; PMID 28320108
- SERPINB5 (serpin family B member 5): Immunoprecipitaion, Luciferase reporter assay, Microarray, qRT-PCR, Western blot (site 5'AAUCAACACCUUAAUAUGCUGCA3', 5'AATCAACACCTTAATGGCGGCGG3'); ChIP-seq, Immunohistochemistry, Luciferase reporter assay, qRT-PCR, Western blot; PMID 26296971, 27409165
- ADAM10 (ADAM metallopeptidase domain 10): Luciferase reporter assay, qRT-PCR, Western blot; PMID 28357407
- CDK6 (cyclin dependent kinase 6): Luciferase reporter assay, Microarray, qRT-PCR, Western blot (site UUUUUCUAACCUUGAAUGCUGCC, UUUUUCUAACUUUGAAGGCUAAC); PMID 26160438
- DICER1 (dicer 1, ribonuclease III): Luciferase reporter assay, qRT-PCR (site AAAUAUUUACCAUCACAUGCUGCAG); Luciferase reporter assay, Western blot; PMID 20603000, 24828205
- DVL1 (dishevelled segment polarity protein 1): Luciferase reporter assay, Western blot; PMID 27888798

Tested and not found to be a functional target (1):
- GPD1 (glycerol-3-phosphate dehydrogenase 1): Luciferase reporter assay; PMID 15131085

Weak evidence from CLASH, PMID 23622248 (3):
- POMGNT1 (protein O-linked mannose N-acetylglucosaminyltransferase 1 (beta 1,2-))
- RPN1 (ribophorin I)
- TK1 (thymidine kinase 1)

Weak evidence from HITS-CLIP, PMID 19536157 (5):
ADORA3 ZCCHC14 SYNRG CKMT1A CYSLTR2

Weak evidence from HITS-CLIP, PMID 23313552 (2):
- RPS24 (ribosomal protein S24)
- SLCO3A1 (solute carrier organic anion transporter family member 3A1)

Weak evidence from HITS-CLIP, PMID 23706177 (2):
- GLP2R (glucagon like peptide 2 receptor)
- RS1 (retinoschisin 1)

Weak evidence from HITS-CLIP, PMID 23824327 (8):
BTLA, NACC2, LINC02907, FAM9C, CYRIA, KDELR1, TULP4, GABRB1

Weak evidence from HITS-CLIP, PMID 27418678 (1):
ZNF284

Weak evidence from PAR-CLIP, HITS-CLIP, PMID 21572407 (1):
UBR3

Weak evidence from PAR-CLIP, PMID 20371350 (23):
- CCNT1 (cyclin T1)
- CDK1 (cyclin dependent kinase 1)
- CPEB3 (cytoplasmic polyadenylation element binding protein 3)
- CRKL (CRK like proto-oncogene, adaptor protein)
- DEPDC1B (DEP domain containing 1B)
- GNG12 (G protein subunit gamma 12)
- HIC2 (HIC ZBTB transcriptional repressor 2)
- HPRT1 (hypoxanthine phosphoribosyltransferase 1)
- LBR (lamin B receptor)
- MTFR1L (mitochondrial fission regulator 1 like)
- MTMR3 (myotubularin related protein 3)
- NUS1 (NUS1 dehydrodolichyl diphosphate synthase subunit)
- POLDIP2 (DNA polymerase delta interacting protein 2)
- PPP1R16B (protein phosphatase 1 regulatory subunit 16B)
- RAMAC (RNA guanine-7 methyltransferase activating subunit)
- SLC28A1 (solute carrier family 28 member 1)
- SLC30A7 (solute carrier family 30 member 7)
- SMARCA5 (SNF2 related chromatin remodeling ATPase 5)
- TGFBR3 (transforming growth factor beta receptor 3)
- TSC22D2 (TSC22 domain family member 2)
- TTLL5 (tubulin tyrosine ligase like 5)
- TWF1 (twinfilin actin binding protein 1)
- ZNF680 (zinc finger protein 680)

Weak evidence from PAR-CLIP, PMID 21572407 (54):
GNAT1, NPY4R, TJP1, OTUD7B, AGO3, DMPK, LIN7C, PURB, FAM229B, TM7SF3, DECR1, HDDC2, FGFRL1, ZNF449, TAF13, UBE2B, NFIA, ARIH1, ZDHHC16, LRIF1, PNISR, TMEM170A, B3GNT2, SLAIN2, GSG1,
CCDC83, DUSP14, ACTR2, YIPF6, ZBTB10, RRAGC, ARGLU1, ENTPD1, VCAN, SSU72, CDC42SE2, BAZ2A, ZNF585B, DNAJC10, RAB10, HCFC2, PPP2R5C, NUCKS1, FCF1, FOXC1, AMOT, EIF1AX, ZNF100, TARBP2, YRDC,
LUC7L, EML4, RACGAP1, FYRD1

Weak evidence from PAR-CLIP, PMID 22012620 (6):
- MPDU1 (mannose-P-dolichol utilization defect 1)
- SNTB2 (syntrophin beta 2)
- DST (dystonin)
- EI24 (EI24 autophagy associated transmembrane protein)
- ENPP2 (ectonucleotide pyrophosphatase/phosphodiesterase 2)
- MYBPC1 (myosin binding protein C1)

Weak evidence from PAR-CLIP, PMID 22100165 (1):
ERN1

Weak evidence from PAR-CLIP, PMID 22291592 (1):
- CD180 (CD180 molecule)

Weak evidence from PAR-CLIP, PMID 23446348 (25):
- AGO2 (argonaute RISC catalytic component 2)
- ATG12 (autophagy related 12)
- CSNK2A1 (casein kinase 2 alpha 1)
- DHX33 (DEAH-box helicase 33)
- ELK4 (ETS transcription factor ELK4)
- GPCPD1 (glycerophosphocholine phosphodiesterase 1)
- KIF23 (kinesin family member 23)
- MCM7 (minichromosome maintenance complex component 7)
- MRPL51 (mitochondrial ribosomal protein L51)
- NNT (nicotinamide nucleotide transhydrogenase)
- OGT (O-linked N-acetylglucosamine (GlcNAc) transferase)
- PAFAH1B2 (platelet activating factor acetylhydrolase 1b catalytic subunit 2)
- PAWR (pro-apoptotic WT1 regulator)
- PDZD8 (PDZ domain containing 8)
- PER1 (period circadian regulator 1)
- PIK3R1 (phosphoinositide-3-kinase regulatory subunit 1)
- PPIG (peptidylprolyl isomerase G)
- PPIL1 (peptidylprolyl isomerase like 1)
- PPP2CA (protein phosphatase 2 catalytic subunit alpha)
- PRR14L (proline rich 14 like)
- RCC1 (regulator of chromosome condensation 1)
- SLC2A3 (solute carrier family 2 member 3)
- TRIM35 (tripartite motif containing 35)
- TRIQK (triple QxxK/R motif containing)
- ZNF273 (zinc finger protein 273)

Weak evidence from PAR-CLIP, PMID 23592263 (17):
TM4SF1, GOLGA8B, STX6, MT1E, RAD21, SEMA6A, EFTUD2, TBPL1, ALDH3B1, JOSD1, IDH3A, DOCK11, CREBRF, MPLKIP, ZBTB38, REL, RNF168

Weak evidence from PAR-CLIP, PMID 24398324 (12):
CSNK1G3, PLEKHA1, ORC4, SREK1, ODF2L, RBBP6, L2HGDH, PLEKHF2, RPSA2, CAB39, DNAJA1, FZD6

Weak evidence from PAR-CLIP, PMID 26701625 (8):
- GNAI3 (G protein subunit alpha i3)
- LASP1 (LIM and SH3 protein 1)
- NACC1 (nucleus accumbens associated 1)
- NRBP1 (nuclear receptor binding protein 1)
- PEA15 (proliferation and apoptosis adaptor protein 15)
- RUSF1 (RUS family member 1)
- XPC (XPC complex subunit, DNA damage recognition and repair factor)
- ZNF623 (zinc finger protein 623)

Weak evidence from PAR-CLIP, PMID 27292025 (1):
- MDM4 (MDM4 regulator of p53)

Weak evidence from Sequencing, PAR-CLIP, PMID 20371350 (28):
- YWHAH (tyrosine 3-monooxygenase/tryptophan 5-monooxygenase activation protein eta)
- IGSF3 (immunoglobulin superfamily member 3)
- CDADC1 (cytidine and dCMP deaminase domain containing 1)
- SOWAHC (sosondowah ankyrin repeat domain family member C)
- STK38 (serine/threonine kinase 38)
- FGF2 (fibroblast growth factor 2)
- PAG1 (phosphoprotein membrane anchor with glycosphingolipid microdomains 1)
- YTHDC1 (YTH N6-methyladenosine RNA binding protein C1)
- GNS (glucosamine (N-acetyl)-6-sulfatase)
- ABL2 (ABL proto-oncogene 2, non-receptor tyrosine kinase)
- G3BP2 (G3BP stress granule assembly factor 2)
- SUN2 (Sad1 and UNC84 domain containing 2)
- N4BP1 (NEDD4 binding protein 1)
- PHKA1 (phosphorylase kinase regulatory subunit alpha 1)
- MAP3K7 (mitogen-activated protein kinase kinase kinase 7)
- SMARCE1 (SWI/SNF related BAF chromatin remodeling complex subunit E1)
- NUP50 (nucleoporin 50)
- POLD3 (DNA polymerase delta 3, accessory subunit)
- USP42 (ubiquitin specific peptidase 42)
- SALL1 (spalt like transcription factor 1)
- VPS4A (vacuolar protein sorting 4 homolog A)
- HNRNPA2B1 (heterogeneous nuclear ribonucleoprotein A2/B1)
- RIMS3 (regulating synaptic membrane exocytosis 3)
- ABCF2 (ATP binding cassette subfamily F member 2)
- TSLIG3A (tRNA splicing ligase complex subunit 3A)
- CAPZA2 (capping actin protein of muscle Z-line subunit alpha 2)
- SRSF1 (serine and arginine rich splicing factor 1)
- SETD1B (SET domain containing 1B, histone lysine methyltransferase)

Weak evidence from Sequencing, PMID 20371350 (223):
AADAT ACVR2B ADGRL1 ADISSP AEBP2 AGFG1 ALG2 ANKFY1 AP2A1 ARF6 ARL3 ARL4C ARL8A ASH1L ATG14 ATG9A ATP13A3 ATP5MC3 AVL9 BCKDK BCL2 BFAR C11orf58 C1orf21 C2orf42
CA12 CAAP1 CALU CAMKK2 CAMSAP1 CARD10 CCT3 CD274 CDC25A CDC37L1 CDCA4 CDK17 CDV3 CEP55 CFAP45 CITED2 CKAP5 CLIP1 CNNM2 CPEB2 CPSF7 CUL4A CYB561A3 CYP26B1 DESI1
DMTF1 DNAJB4 DNAJC9 DYRK2 E2F7 EDC3 EFNB2 EN2 ENPP4 EPC1 EXD2 EXOC5 FAM171A1 FAM89A FEM1C FKBP1A FLCN FMC1 FURIN GABARAPL1 GATAD2A GCC1 GGA3 GLRX GNB1
GOLT1B GOPC GPR180 GTPBP1 H2BC21 HAPSTR1 HAUS3 HELZ HOXA3 HOXC10 HOXD13 IFNGR2 IFT74 ING1 INSIG1 IPPK IRF2BP2 ITGA2 ITM2C IVNS1ABP JAKMIP2 KATNAL1 KCNC4 KCNG3 KIF5A
KIF5B KLHL18 KPNA1 LAMP2 LARP4B LATS1 LCOR LUZP1 MAP4 MED13 MEX3C MIB1 MIS18BP1 MLLT6 MTF1 MTHFR MTMR4 MYO5A MYO5B NAA15 NDEL1 NIN NSF NUFIP2 NUMB
OIP5 OSBPL3 PABIR1 PABIR2 PAGR1 PAQR3 PDE4D PDK4 PHC3 PHF19 PIP4P1 PLAG1 PLPBP PLSCR4 PNPLA6 PPP1R11 PPP1R12C PPP6C PPP6R3 PRDM4 PRKAB2 PRKAR2A PTPN3 PURA RAB1B
RAB23 RECK RFK RIC1 RIF1 RNF144B RNF217 RNMT RPRD1B RPS6KB1 RSL1D1 RUNX1T1 SAV1 SCAF1 SDCBP SF3A1 SF3A3 SH3BP5 SHOC2 SIPA1L2 SIRT4 SLC25A39 SLC35A4 SLC35B2 SLC39A10
SLC52A2 SLC6A9 SLC9A6 SMAD7 SNX16 SON SPATS2 SPATS2L SPRED1 STAMBPL1 STK33 STK40 SVIP SYNJ1 SYS1 TBC1D12 TFAP2A TLE4 TLK1 TMCC1 TMEM100 TMEM255A TMEM43 TNRC6B TPD52
TWNK UBE2Q1 UBE2R2 UBFD1 UBN2 USP15 UTP25 VEZT WEE1 WNT3A XPO7 YAF2 YIF1B ZBTB34 ZBTB8A ZFHX3 ZHX1 ZNF606 ZNF622 ZNRF2 ZNRF3 ZRANB1 ZYX

Weak evidence from qRT-PCR, PMID 24302561 (1):
- OPRM1 (opioid receptor mu 1)
